# Trpm2
Organism: Mus musculus
Protein name: Transient receptor potential cation channel subfamily M member 2

Ligands in cell-cell communication lists:
7-a,25-Dihydroxycholesterol: listed by MEBOCOST; metabolite receptor
Adenosine diphosphate ribose: listed by MEBOCOST; metabolite receptor; PMID 22493272
Arachidonic acid: listed by MEBOCOST; metabolite receptor
Calcium: listed by MEBOCOST; metabolite receptor
Hydrogen peroxide: listed by MEBOCOST; metabolite receptor; PMID 22493272
NAD: listed by MEBOCOST; metabolite receptor
Tnf (Tumor necrosis factor): listed by LIANA mouse consensus
Zinc: listed by MEBOCOST; metabolite receptor